Pathway: pentose phosphate pathway
Organism: Coxiella burnetii (strain CbuK_Q154) (Coxiella burnetii (strain Q154))

Class: Carbohydrate degradation

Sub-pathway: D-ribose 5-phosphate from D-ribulose 5-phosphate (non-oxidative stage)
Step 1 of 1: Ribose-5-phosphate isomerase A, gene rpiA (CbuK_0214), UniProt B6J4C4, EC 5.3.1.6
  aldehydo-D-ribose 5-phosphate = D-ribulose 5-phosphate [RHEA:14657]
  Evidence for the pathway: by sequence model
